S-adenosyl-L-methionine biosynthesis in Saccharolobus islandicus (strain M.16.4 / Kamchatka #3) (Sulfolobus islandicus)

Class: Amino-acid biosynthesis

Sub-pathway: S-adenosyl-L-methionine from L-methionine
Step 1 of 1: S-adenosylmethionine synthase, gene mat (M164_1943), UniProt C4KIY2, EC 2.5.1.6
  L-methionine + ATP + H2O = S-adenosyl-L-methionine + phosphate + diphosphate [RHEA:21080]
  Cofactors: Mg(2+)
  Function: Catalyzes the formation of S-adenosylmethionine from methionine and ATP.
  Evidence for the pathway: by sequence model
